# The Lipid Intermediate Transporter (Arv1) Family (TC 9.A.19)

Transporter Classification Database family. Class 9: Incompletely Characterized Transport Systems; subclass 9.A: Recognized transporters of unknown biochemical mechanism. 8 transport systems.

9.A.19.1.1  Lipid and glycosyl phosphatidylinositol intermediate transporter, Arv1 (Villasmil et al., 2011).
Example: Arv1 of Saccharomyces cerevisiae (Q06541) [Yeast]
Substrates: glycosylphosphatidylinositol
Protein: ARV1 (Q06541) - Protein ARV1 - Saccharomyces cerevisiae (strain ATCC 204508 / S288c) (Baker's yeast) - 4 TMS - Endoplasmic reticulum membrane / Multi-pass membrane protein
PMIDs: 9169871, 17322287, 16012843, 11063737, 12145310
Pfam: PF04161

9.A.19.1.2  Lipid intermediate transporter, Arv1 or pSLC.ARV1, of 271 aas and 4 - 6 TMSs. It plays a role as a mediator of ER cholesterol and bile acid homeostasis (Tinkelenberg et al. 2000, Swain et al. 2002) and participates in sterol transport out of the ER and distribution into plasma membranes (Tong et al. 2010). Defects in the arv1 gene give rise to developmental delay, intellectual disability, seizures, walking and speech impairments, as well as with a dilated cardiomyopathy (DCM) (Karabinos et al. 2022).
Example: Arv1 of Homo sapiens (Q9H2C2) [Animals]
Substrates: bile acid, cholesterol, sterol, lipid
Protein: ARV1 (Q9H2C2) - Protein ARV1 - Homo sapiens (Human) - 4 TMS - Membrane / Multi-pass membrane protein
PMIDs: 11063737, 14702039, 16710414, 15489334, 17974005, 12145310
Pfam: PF04161

9.A.19.1.3  Arv1-domain-containing protein of 333 aas and up to 5 TMSs.
Example: Arv1 domain protein of Cortinarius glaucopus
Protein: KAF8806846.1 - Arv1-domain-containing protein - Cortinarius glaucopus - 5 TMS

9.A.19.1.4  Protein ARV1 of 595 aas and 6 TMSs in a 2 (N-terminal + 4 (C-terminal) TMS arrangement.
Example: ARV1 of Plasmodium ovale
Protein: SCP04102.1 - protein ARV1, putative - Plasmodium ovale - 6 TMS

9.A.19.1.5  Uncharacterized protein of 224 aas and 5 TMSs in a 2 + 2 + 1 TMS arrangement.
Example: UP of Rhododendron griersonianum
Protein: KAG5566124.1 - hypothetical protein RHGRI_001902 - Rhododendron griersonianum - 4 TMS

9.A.19.1.7  Uncharacterized protein of 256 aas and 7 TMSs in an apparent 3 + 1 + 3 TMS arrangement.
Example: UP of Phytophthora kernoviae
Protein: RLN46998.1 - hypothetical protein BBJ29_008812 - Phytophthora kernoviae - 4 TMS

9.A.19.1.8  Uncharacterized protein of 292 aas and 6 TMSs in a 2 + 4 TMS arrangement
Example: UP of Naegleria lovaniensis
Protein: XP_044548243.1 - uncharacterized protein C9374_005144 - Naegleria lovaniensis - 6 TMS

9.A.19.2.1  FAD-dependent oxidoreductase of 871 aas and up to 8 TMSs.
Example: Oxidoreductase of Aspergillus indologenus
Protein: PYI33190.1 - FAD dependent oxidoreductase - Aspergillus indologenus CBS 114.80 - 5 TMS